Signed pathway graph from Reactome. Organism: Homo sapiens.

GTP activates or gives rise to (+) pol II transcription complex containing 3 Nucleotide long transcript; Pol II transcription complex containing transcript to +30; PPi; pol II transcription complex containing 11 nucleotide long transcript
RNA Polymerase II (unphosphorylated):TFIIF complex activates or gives rise to (+) pol II transcription complex containing 3 Nucleotide long transcript; Pol II transcription complex containing transcript to +30; pol II transcription complex containing 11 nucleotide long transcript
TFIIH activates or gives rise to (+) pol II transcription complex containing 3 Nucleotide long transcript
pol II transcription complex activates or gives rise to (+) PPi; pol II transcription complex containing 3 Nucleotide long transcript
GTF2B is released or formed from GTP, pol II transcription complex containing 3 Nucleotide long transcript
pol II transcription complex containing 4 nucleotide long transcript is a complex of GTP, pol II transcription complex containing 3 Nucleotide long transcript
TFIID is a complex of RNA Polymerase II (unphosphorylated):TFIIF complex, pol II transcription complex containing 4 nucleotide long transcript, GTP
TFIIE is a complex of pol II transcription complex containing 4 nucleotide long transcript, GTP
pol II transcription complex containing 9 nucleotide long transcript is a complex of pol II transcription complex containing 4 nucleotide long transcript, GTP
pol II transcription complex containing 9 nucleotide long transcript activates or gives rise to (+) PPi; pol II transcription complex containing 11 nucleotide long transcript
pol II transcription complex containing 11 nucleotide long transcript activates or gives rise to (+) PPi; Pol II transcription complex containing transcript to +30
PPi is released or formed from TFIIH, RNA Polymerase II (unphosphorylated):TFIIF complex, pol II transcription complex containing 3 Nucleotide long transcript, pol II transcription complex containing 4 nucleotide long transcript, GTP
TFIIA is a complex of pol II transcription complex containing 4 nucleotide long transcript, GTP

Genes (1): GTF2B

Pathway: RNA Polymerase II Promoter Escape